[DsrC protein]-disulfide (cpd42178) in ModelSEED biochemistry

Formed in:
- 3 H2O + 3 Sulfur-Acceptors + [DsrC protein]-S-sulfanyl-L-cysteine/L-cysteine <=> 2 H+ + Sulfite + 3 Donor-H2 + [DsrC protein]-disulfide (rxn52386)
- [DsrC protein]-S-sulfo-L-cysteine/L-cysteine <=> H+ + Sulfite + [DsrC protein]-disulfide (rxn52388)
Consumed in:
- 3 H2O + H2S + 2 Sulfur-Acceptors + [DsrC protein]-disulfide <=> H+ + Sulfite + 2 Donor-H2 + [DsrC protein]-dithiol (rxn52383)
- H+ + H2S + [DsrC protein]-disulfide <=> [DsrC protein]-S-sulfanyl-L-cysteine/L-cysteine (rxn52384)